Pathway figure: Genetics of Capsular Polysaccharides and Cell Envelope (Glyco)lipids
Paper: Genetics of Capsular Polysaccharides and Cell Envelope (Glyco)lipids. Mamadou Daffé, et al. Microbiol Spectr. ;2(4):14. PMC4255156, F15
Possible Homo sapiens genes, matched automatically to the figure's text: RCC1, FGFR3, MBNL3

Caption: (See text for details)
